# Proc-R
Organism: Drosophila melanogaster

Ligands in cell-cell communication lists:
- Proc: listed by FlyPhoneDB, FlyPhoneDB2; other; high rank; annotation